A compound

## Properties
Formula: C15H32N4O4
Exact mass: 332.2424
Mol weight: 332.44

This compound is Sannamycin B.
KEGG compound C17711
Also called: Istamycin A0

## Cross-references
CAS: 72503-80-1
PubChem: 96024041
ChEBI: 81286
KNApSAcK: C00018250
NIKKAJI: J122.674F
